5-OxoETE (cpd10430) in ModelSEED biochemistry

formula C20H29O3, charge -1, mass 317.0; SMILES CCCCC/C=C\C/C=C\C/C=C\C=C\C(=O)CCCC(=O)[O-]; InChIKey MEASLHGILYBXFO-XTDASVJISA-M

Synonyms: (6E,8Z,11Z,14Z)-5-Oxoicosa-6,8,11,14-tetraenoic acid; (6E,8Z,11Z,14Z)-5-oxoeicosa-6,8,11,14-tetraenoate; (6E,8Z,11Z,14Z)-5-oxoicosa-6,8,11,14-tetraenoate; 5-KETE; 5-Oxoeicosatetraenoic acid; 5-Oxoicosatetraenoic acid; 5-oxo-(6E,8Z,11Z,14Z)-eicosatetraenoate; 5-oxo-6E,8Z,11Z,14Z-eicosatetraenoate

KEGG C14732; MetaCyc CPD-24627; ChEBI 65342

Formed in:
- 5(S)-HPETE => H2O + 5-OxoETE (rxn52661)
- NADP + 5-HETE <=> NADPH + H+ + 5-OxoETE (rxn60368)